7-O-[2-aminoethoxy(hydroxy)phosphoryl]-alpha-Kdo-(2->4)-alpha-Kdo-(2->6)-lipid A (cpd40083) in ModelSEED biochemistry

formula C112H202N3O42P3, charge -6; SMILES CCCCCCCCCCCCCC(=O)O[C@H](CCCCCCCCCCC)CC(=O)O[C@@H]1[C@@H](NC(=O)C[C@@H](CCCCCCCCCCC)OC(=O)CCCCCCCCCCC)[C@H](OC[C@H]2O[C@H](OP(=O)([O-])[O-])[C@H](NC(=O)C[C@H](O)CCCCCCCCCCC)[C@@H](OC(=O)C[C@H](O)CCCCCCCCCCC)[C@@H]2O)O[C@H](CO[C@]2(C(=O)[O-])C[C@@H](O[C@]3(C(=O)[O-])C[C@@H](O)[C@@H](O)[C@@H]([C@@H](CO)OP(=O)([O-])OCC[NH3+])O3)[C@@H](O)[C@@H]([C@H](O)CO)O2)[C@H]1OP(=O)([O-])[O-]; InChIKey GSHAAWZSAOJXLM-RQBQWGHISA-H

Synonyms: phosphoethanolamine-Kdo2-lipid A hexaanion

ChEBI 60085

Formed in:
- kdo2-lipid a + a 1,2-diacyl-sn-glycero-3-phosphoethanolamine <=> a 1,2-diacyl-sn-glycerol + 7-O-[2-aminoethoxy(hydroxy)phosphoryl]-alpha-Kdo-(2->4)-alpha-Kdo-(2->6)-lipid A (rxn49636)
- H2O [inside] + ATP [inside] + 7-O-[2-aminoethoxy(hydroxy)phosphoryl]-alpha-Kdo-(2->4)-alpha-Kdo-(2->6)-lipid A [inside] => ADP [inside] + Phosphate [inside] + H+ [inside] + 7-O-[2-aminoethoxy(hydroxy)phosphoryl]-alpha-Kdo-(2->4)-alpha-Kdo-(2->6)-lipid A [outside] (rxn50366)